EH domain-binding protein 1-like protein 1
KEGG ortholog K25573
Symbol: EHBP1L1

Functional classification:
KEGG Orthology (KO) > Brite Hierarchies > Protein families: genetic information processing > Membrane trafficking
Membrane trafficking > Exocytosis > Small GTPases and associated proteins > Rab associated proteins
Membrane trafficking > Protein recycling > Rab GTPases and associated proteins > Other Rab GTPase associated proteins

Genes in model organisms:
Homo sapiens (human): EHBP1L1
Mus musculus (house mouse): Ehbp1l1
Rattus norvegicus (rat): Ehbp1l1
Danio rerio (zebrafish): ehbp1l1b, ehbp1l1a

References:
Rai A et al. bMERB domains are bivalent Rab8 family effectors evolved by gene duplication. Elife 5:e18675 (2016) doi:10.7554/eLife.18675
